Tumor immune microenvironment in epidermal growth factor receptor-mutated non-small cell lung cancer before and after epidermal growth factor receptor tyrosine kinase inhibitor treatment: a narrative review
Tumor immune microenvironment in epidermal growth factor receptor-mutated non-small cell lung cancer before and after epidermal growth factor receptor tyrosine kinase inhibitor treatment: a narrative review. Lihui Liu, et al. Transl Lung Cancer Res. 2021 Sep;10(9):3823-3839. PMC8512456, F2

Cytokines in the TIME of EGFR-mutant lung cancer. EGFR-TKIs can induce PD-L1 protein degradation via the GSK3β and ubiquitin protease pathways, contributing to T cell activation. EGFR mutation can up-regulate amphiregulin (AREG), which maintains Treg suppressive function via the EGFR/GSK-3β/Foxp3 axis. Axl kinase, genes encoding immune checkpoint molecules (CD274, CTLA4), chemokine receptors (CXCR4, CXCR6), or chemokines (CXCL16) are overexpressed in EGFR-TKI resistant NSCLC. Overexpression of hepatocyte growth factor (HGF) induces EMT via the HGF-MET pathway, resulting in EGFR-TKI resistance. PD-L1 induces EMT via the TGF-β/Smad3 pathway. Activation of the TGF-β/Smad2 pathway can also induce EMT by increasing the expression of CXCR4. Furthermore, TGF-β can induce EMT and EGFR-TKI resistance by increasing the expression of PCKα, activation of the Akt-ERK pathway, increasing MIG6 expression, and decreasing PTEN expression. Adrenergic β2 receptors can induce EGFR-TKI resistance by increasing the expression of IL-6. RNF25 promotes EGFR-TKI resistance by inducing ERK reactivation by the expression of IL6 via the NK-κB signaling pathway. ILK, SHP, SPP1, and IGF1R are highly expressed in EGFR-TKI-resistant NSCLC. CXCR7 can promote EGFR-TKI-resistance by the EMT of tumor cells through activation of the MAPK-ERK pathway via β-arrestin. TIME, tumor immune microenvironment; EGFR, epidermal growth factor receptor; TKI, tyrosine kinase inhibitor; NSCLC, non-small cell lung cancer; EMT, epithelial mesenchymal transition.

Candidate Homo sapiens genes, from OCR of the figure and alias matching: FOXP3, CXCL2, EGFR, CXCL1, AXL, ILK, CTLA4, CXCR4, CXCL6, CXCR6, STAT3, PTEN, IGF1R, SMAD3, RNF25, SMAD2, MIR762, SPP1
Candidate Mus musculus genes, from OCR of the figure and alias matching: Foxp3, Cxcl2, Egfr, Cxcl1, Axl, Ilk, Ctla4, Cxcr4, Cxcr6, Stat3, Pten, Igf1r, Smad3, Rnf25, Smad2, Spp1
